Pentose phosphate pathway in Streptococcus pneumoniae (strain ATCC BAA-255 / R6)

Class: Carbohydrate degradation

Sub-pathway: D-ribose 5-phosphate from D-ribulose 5-phosphate (non-oxidative stage)
Step 1 of 1: Ribose-5-phosphate isomerase A, gene rpiA (spr0731), UniProt Q8DQD1, EC 5.3.1.6
  aldehydo-D-ribose 5-phosphate = D-ribulose 5-phosphate [RHEA:14657]
  Evidence for the pathway: by sequence model
